Ortholog: tabersonine 16-hydroxylase
KEGG ortholog K12696
Symbol: CYP71D12
EC: 1.14.14.103

## Reactions catalysed
- Tabersonine + [Reduced NADPH---hemoprotein reductase] + Oxygen <=> 16-Hydroxytabersonine + [Oxidized NADPH---hemoprotein reductase] + H2O (R05855)

## Pathways
- Indole alkaloid biosynthesis (map00901)
- Metabolic pathways (map01100)
- Biosynthesis of secondary metabolites (map01110)

## Modules
- Vinblastine biosynthesis, geissoschizine => vinblastine (M00965)
